# Nucleoside 3'-phosphate
KEGG compound C03419

Properties
- Formula: C5H10O7PR

Reactions
- 2',3'-Cyclic nucleotide + H2O <=> Nucleoside 3'-phosphate (R03423, EC 3.1.4.16)
- Nucleoside + Deoxynucleoside 5'-phosphate <=> Deoxynucleoside + Nucleoside 3'-phosphate (R05304, EC 2.7.1.77)

Comment
- Generic compound in reaction hierarchy

Cross-references
- PubChem: 6248
